One subsystem of Kluyveromyces_marxianus-GEM, a genome-scale metabolic model of Kluyveromyces marxianus: 35 reactions and 34 genes.

- dihydrolipoylprotein + NAD -> H+ + lipoylprotein + NADH in the mitochondrion. dihydrolipoylprotein:NAD+ oxidoreductase (EC 1.8.1.4), encoded by LPD1.
- ATP + L-aspartate -> 4-phospho-L-aspartate + ADP + H+ in the cytoplasm. ATP:L-aspartate 4-phosphotransferase (EC 2.7.2.4), encoded by HOM3.
- 4-phospho-L-aspartate + 2 H+ + NADPH -> L-aspartate 4-semialdehyde + NADP(+) + phosphate in the cytoplasm. L-Aspartate-4-semialdehyde:NADP+ oxidoreductase (phosphorylating) (EC 1.2.1.11), encoded by HOM2.
- L-homoserine + NAD <-> H+ + L-aspartate 4-semialdehyde + NADH in the cytoplasm. L-Homoserine:NAD+ oxidoreductase (EC 1.1.1.3), encoded by HOM6.
- L-homoserine + NADP(+) <-> H+ + L-aspartate 4-semialdehyde + NADPH in the cytoplasm. L-homoserine:NADP+ oxidoreductase (EC 1.1.1.3), encoded by HOM6.
- D-glycerate + NADP(+) <-> H+ + hydroxypyruvate + NADPH in the cytoplasm. D-Glycerate:NADP+ 2-oxidoreductase (EC 1.1.1.79, 1.1.1.81), encoded by GOR1.
- D-glycerate + NAD <-> H+ + hydroxypyruvate + NADH in the cytoplasm. D-Glycerate:NAD+ 2-oxidoreductase (EC 1.1.1.26, 1.1.1.29, 1.1.1.81), encoded by GOR1.
- choline + NADP(+) <-> betaine aldehyde + H+ + NADPH in the cytoplasm. choline[c]+NADP(+)[c]<=>betaine aldehyde[c]+H+[c]+NADPH[c] (EC 1.1.1.1), encoded by ADH1 or ADH2 or ADH3 or ADH4 or ADH4a or SFA1 or adh.
- choline + NAD <-> betaine aldehyde + H+ + NADH in the cytoplasm. choline[c]+NAD[c]<=>betaine aldehyde[c]+H+[c]+NADH[c] (EC 1.1.1.1), encoded by ADH1 or ADH2 or ADH3 or ADH4 or ADH4a or SFA1 or adh.
- H+ + L-glycine + succinyl-CoA -> 5-aminolevulinate + CO2 + CoA in the mitochondrion. succinyl-CoA:glycine C-succinyltransferase (decarboxylating) (EC 2.3.1.37), encoded by HEM1.
- 5,10-methylenetetrahydrofolate + 2 H+ + H2O + L-glycine <-> L-serine + THF in the mitochondrion. 5,10-Methylenetetrahydrofolate:glycine hydroxymethyltransferase (EC 2.1.2.1), encoded by SHM1 or SHM2.
- CDP-diacylglycerol + L-serine -> CMP + phosphatidyl-L-serine in the mitochondrion. CDP-diacylglycerol:L-serine 3-phosphatidyltransferase (EC 2.7.8.8), encoded by CHO1.
- L-threonine -> 2-oxobutanoate + ammonium in the mitochondrion. L-threonine ammonia-lyase (2-oxobutanoate-forming) (EC 4.3.1.19), encoded by ILV1.
- D-glycerate + NAD <-> H+ + hydroxypyruvate + NADH in the mitochondrion. D-Glycerate:NAD+ 2-oxidoreductase (EC 1.1.1.26, 1.1.1.29, 1.1.1.81), encoded by GOR1.
- 3-phosphoglycerate + NAD -> 3-phospho-hydroxypyruvate + H+ + NADH in the cytoplasm. 3-Phospho-D-glycerate:NAD+ 2-oxidoreductase (EC 1.1.1.95), encoded by SER3.
- 3-phospho-hydroxypyruvate + L-glutamate -> 2-oxoglutarate + 3-phospho-serine in the cytoplasm. 3-Phosphoserine:2-oxoglutarate aminotransferase (EC 2.6.1.52), encoded by SER1.
- 2-oxoglutarate + L-glycine -> glyoxylate + L-glutamate in the cytoplasm. Glycine:2-oxoglutarate aminotransferase (EC 2.6.1.4, 2.6.1.44), encoded by AGX1.
- 3-phospho-serine + H2O -> L-serine + phosphate in the cytoplasm. O-phospho-L-serine phosphohydrolase (EC 3.1.3.3), encoded by SER2.
- L-serine <-> ammonium + pyruvate in the cytoplasm. L-serine ammonia-lyase (EC 4.3.1.17, 4.3.1.19), encoded by CHA1 or ILV1 or SDL1.
- 5,10-methylenetetrahydrofolate + 2 H+ + H2O + L-glycine <-> L-serine + THF in the cytoplasm. 5,10-Methylenetetrahydrofolate:glycine hydroxymethyltransferase (EC 2.1.2.1), encoded by SHM1 or SHM2.
- L-homocysteine + L-serine -> H2O + L-cystathionine in the cytoplasm. L-serine hydro-lyase (adding homocysteine; L-cystathionine-forming) (EC 4.2.1.22), encoded by CYS4.
- H2O + L-cystathionine -> 2-oxobutanoate + ammonium + L-cysteine in the cytoplasm. L-cystathionine cysteine-lyase (deaminating; 2-oxobutanoate-forming) (EC 4.4.1.1), encoded by CYS3 or KLMA_80406.
- CDP-diacylglycerol + L-serine -> CMP + phosphatidyl-L-serine in the cytoplasm. CDP-diacylglycerol:L-serine 3-phosphatidyltransferase (EC 2.7.8.8), encoded by CHO1.
- 1-C-(indol-3-yl)glycerol 3-phosphate + L-serine -> D-glyceraldehyde 3-phosphate + H2O + L-tryptophan in the cytoplasm. L-serine hydro-lyase [adding 1-C-(indol-3-yl)glycerol 3-phosphate; L-tryptophan and glyceraldehyde-3-phosphate-forming] (EC 4.2.1.20), encoded by TRP5.
- S(8)-aminomethyldihydrolipoylprotein + THF -> 5,10-methylenetetrahydrofolate + ammonium + dihydrolipoylprotein + H+ in the cytoplasm. S-aminomethyldihydrolipoylprotein:(6S)-tetrahydrofolate aminomethyltransferase (ammonia-forming) (EC 2.1.2.10), encoded by GCV1.
- dihydrolipoylprotein + NAD -> H+ + lipoylprotein + NADH in the cytoplasm. dihydrolipoylprotein:NAD+ oxidoreductase (EC 1.8.1.4), encoded by LPD1.
- L-glycine + lipoylprotein -> CO2 + S(8)-aminomethyldihydrolipoylprotein in the cytoplasm. glycine:lipoylprotein oxidoreductase (decarboxylating and acceptor-aminomethylating) (EC 1.4.4.2), encoded by GCV2.
- ATP + L-homoserine -> ADP + H+ + O-phospho-L-homoserine in the cytoplasm. ATP:L-homoserine O-phosphotransferase (EC 2.7.1.39), encoded by THR1.
- H2O + O-phospho-L-homoserine -> L-threonine + phosphate in the cytoplasm. O-phospho-L-homoserine phosphate-lyase (adding water;L-threonine-forming) (EC 4.2.3.1), encoded by THR4.
- L-threonine <-> acetaldehyde + L-glycine in the cytoplasm. L-threonine acetaldehyde-lyase (glycine-forming) (EC 4.1.2.5), encoded by GLY1 or GLY1.
- L-allothreonine <-> acetaldehyde + L-glycine in the cytoplasm. L-Allothreonine acetaldehyde-lyase (EC 4.1.2.5), encoded by GLY1 or GLY1.
- H2O + L-glycine + oxygen -> ammonium + glyoxylate + hydrogen peroxide in the cytoplasm. glycine:oxygen oxidoreductase (deaminating); (EC 1.4.3.3, 1.4.3.19), encoded by DAO1 or dao1 or dao1.
- L-threonine -> 2-oxobutanoate + ammonium in the cytoplasm. L-threonine ammonia-lyase (2-oxobutanoate-forming) (EC 4.3.1.19), encoded by ILV1.
- L-homoserine + NAD <-> H+ + L-aspartate 4-semialdehyde + NADH in the mitochondrion. L-Homoserine:NAD+ oxidoreductase (EC 1.1.1.3), encoded by HOM6.
- L-homoserine + NADP(+) <-> H+ + L-aspartate 4-semialdehyde + NADPH in the mitochondrion. L-homoserine:NADP+ oxidoreductase (EC 1.1.1.3), encoded by HOM6.

Subsystem: Glycine, serine and threonine metabolism